MNXR197118: RXN-8284.c

Reaction: myo-inositol (MNXM1105941) + verbascose (MNXM7880) = alpha-D-galactosyl-(1->3)-1D-myo-inositol (MNXM1371206) + stachyose (MNXM729340)
Mass and charge balanced.
EC numbers: 2.4.1.-

The same reaction in each source database:
- ModelSEED rxn24750 (RXN-8284.c): Galactinol + Stachyose = L-Inositol + Verbascose
- ModelSEED rxn32443 (RXN-8284; rxn1323_p): Galactinol + Stachyose = L-Inositol + Verbascose
